Ligand: IGSF21
Organism: Homo sapiens
Protein name: Immunoglobulin superfamily member 21

Receptors in cell-cell communication lists:
1. ILDR2 (Immunoglobulin-like domain-containing receptor 2): listed by Cellinker (via LIANA), NicheNet v2
2. IYD (Iodotyrosine deiodinase 1): listed by Cellinker (via LIANA), NicheNet v2
3. MUC15 (Mucin-15): listed by Cellinker (via LIANA), NicheNet v2
4. CD22 (B-cell receptor CD22): listed by NicheNet v2
5. CD79B (B-cell antigen receptor complex-associated protein beta chain): listed by NicheNet v2
6. CSF3R (Granulocyte colony-stimulating factor receptor): listed by NicheNet v2
7. HAVCR1 (Hepatitis A virus cellular receptor 1): listed by NicheNet v2
8. KIR2DS5 (Killer cell immunoglobulin-like receptor 2DS5): listed by NicheNet v2
9. NRXN2 (Neurexin-2): listed by NicheNet v2